Thiazolidinedione action on pancreatic B‐cells
Pancreatic beta‐cell mass and function and therapeutic implications of using antidiabetic medications in type 2 diabetes. Joon Ho Moon, et al. J Diabetes Investig. 2024 Jun;15(6). PMC11143426, F2

Mechanisms of thiazolidinedione action on pancreatic β‐cells. Thiazolidinediones (TZDs), by activating the peroxisome proliferator‐activated receptor‐gamma (PPARγ) receptor, upregulate the transcription of genes that enhance insulin sensitivity and β‐cell function. PPARγ activation leads to increased levels of transcription factor pancreas duodenum homeobox‐1 (PDX‐1), which is responsible for insulin gene transcription, and also elevates glucose transporter 2 (GLUT2) and glucokinase expression, facilitating glucose metabolism. Furthermore, TZDs engage G protein‐coupled receptor 40 (GPR40) to enhance insulin transcription in response to free fatty acid (FFA). The signaling cascades initiated by TZDs, including extracellular signal‐regulated kinase (ERK) 1/2 and p38 mitogen‐activated protein kinase (MAPK) pathways, are depicted, highlighting their roles in β‐cell survival and plasticity, as well as reducing oxidative stress and endoplasmic reticulum (ER) stress to preserve β‐cell functionality (created with BioRender.com)

Candidate Homo sapiens genes, from OCR of the figure and alias matching: FFAR1, SLC2A2, MTG1, HSPG2, PLCE1, PLCZ1, PLCB1, PLCB2, PLCB3, PLCB4, PLCD1, PLCD3, PLCD4, PLCG1, PLCG2, CRK, MAPK14, MAPK1, AIMP2, GRAP2, AHSA1, POLDIP2, MAPK11, MAPK12, MAPK13, MAPK3, MAPK8, MAPK9, MAPK10, RXRA, RXRB, RXRG, PDX1, IRS2, GDNF, PLAU, DDIT3
